COX18: pathway-derived functional interactions
Reactome functional interaction network. Organism: Homo sapiens.

- COX18 acts on [catalysis] COX20, MT-CO2, TMEM177.